# ATP-binding cassette, subfamily C, bacterial, competence factor transporting protein
KEGG ortholog K12292
Symbol: comA
EC: 3.4.22.-

Pathways:
- ABC transporters (map02010)
- Two-component system (map02020)
- Quorum sensing (map02024)

Functional classification:
- KEGG Orthology (KO) > Brite Hierarchies > Protein families: signaling and cellular processes > Transporters
- Enzymes > 3. Hydrolases > 3.4  Acting on peptide bonds (peptidases) > 3.4.22  Cysteine endopeptidases > 3.4.22.-
- Transporters > ABC transporters, eukaryotic type > ABCC (CFTR/MRP) subfamily > ABCC-BAC subgroup

Cross-references:
- COG: COG2274
- TC: 3.A.1.112.1

References:
- Martin B et al. Independent evolution of competence regulatory cascades in streptococci? Trends Microbiol 14:339-45 (2006) doi:10.1016/j.tim.2006.06.007
- Hui FM et al. Competence for genetic transformation in Streptococcus pneumoniae: organization of a regulatory locus with homology to two lactococcin A secretion genes. Gene 153:25-31 (1995) PMID:7883181
